# 1-Hydroxy-6-methoxypyrene + CH3-R <=> 1,6-Dimethoxypyrene + R
KEGG reaction R09180

[Equation]
1-Hydroxy-6-methoxypyrene + CH3-R <=> 1,6-Dimethoxypyrene + R

[Compounds]
R (C05693)
CH3-R (C05694)
1,6-Dimethoxypyrene (C18260, C18H14O2)
1-Hydroxy-6-methoxypyrene (C18261, C17H12O2)

[Substrate-product pairs]
1,6-Dimethoxypyrene / 1-Hydroxy-6-methoxypyrene (RC00392)

[Pathways]
Polycyclic aromatic hydrocarbon degradation (map00624)
Microbial metabolism in diverse environments (map01120)

[Enzymes]
(EC 2.1.1.-)

[Comment]
1-hydroxy-6-methoxypyrene methyltransferase
